(3R)-hydroxybutanoate trimer + H2O = (3R)-hydroxybutanoate dimer + (R)-3-hydroxybutanoate + H(+)
Rhea reaction RHEA:76015

Left side:
- (3R)-hydroxybutanoate trimer [(3R)-3-{[(3R)-3-{[(3R)-3-hydroxybutanoyl]oxy}butanoyl]oxy}butanoate]: CHEBI:140385; formula C12H19O7, charge -1; SMILES C[C@H](CC(=O)[O-])OC(=O)C[C@@H](C)OC(=O)C[C@@H](C)O
- H2O [water]: CHEBI:15377; formula H2O, charge 0; SMILES O
Right side:
- (3R)-hydroxybutanoate dimer [(R)-3-[(R)-3-hydroxybutanoyloxy]butanoate]: CHEBI:10979; formula C8H13O5, charge -1; SMILES C[C@H](CC(=O)[O-])OC(=O)C[C@@H](C)O
- (R)-3-hydroxybutanoate [(R)-3-hydroxybutyrate]: CHEBI:10983; formula C4H7O3, charge -1; SMILES C[C@@H](O)CC(=O)[O-]
- H(+) [hydron]: CHEBI:15378; formula H, charge 1; SMILES [H+]
Reaction SMILES (left to right): C[C@H](CC(=O)[O-])OC(=O)C[C@@H](C)OC(=O)C[C@@H](C)O.[H]O[H]>>C[C@H](CC(=O)[O-])OC(=O)C[C@@H](C)O.C[C@@H](O)CC(=O)[O-].[H+]
Status: approved, chemically balanced.

Enzymes curated in Swiss-Prot (1 proteins, 1 organisms):
- Cupriavidus necator (strain ATCC 17699 / DSM 428 / KCTC 22496 / NCIMB 10442 / H16 / Stanier 337) (Ralstonia eutropha): phaZc, 3-hydroxybutyrate-oligomer hydrolase (Q4W8C9; physiological direction left-to-right; experimental; PMID:16030206)

Literature: PMID:12775684, PMID:16030206
